SynGO synapse annotation of Mdga2
GO-CAM causal activity model. Organism: Rattus norvegicus.
Rationale: Figure 8: authors designed new DNA vectors based on the CRISPR/Cas9 strategy to achieve single-cell knock-out of MDGA1 or MDGA2 in dissociated neurons. At DIV10, an almost doubling in the number of PSD-95 (DLG4) puncta per unit dendrite length without a change in PSD-95 area, was observed in rat hippocampal neurons expressing gRNAs to MDGA1 or MDGA2 relatively to control gRNA (Figure 8A-C). However, MDGAs knock-out has no effect on synaptic density in DIV 14 neurons (Figure 8, figure supplement 3). Authors conclude that both MDGA1 and MDGA2 mainly impair excitatory post-synaptic assembly in the early phase of synaptogenesis. Author summary; "We demonstrate that both MDGA1 and MDGA2 (Figure 1, 2) are essentially non-synaptically enriched molecules that exhibit fast diffusion in the dendritic membrane (Figure 3, 4). Moreover, the knock-down of MDGAs selectively increases excitatory synapse density (Figure 8) and as a consequence reduces the surface mobility of both NLGN1 (Figure 5, 6) and AMPARs (Figure 7), increases AMPAR-mediated mEPSC frequency and evoked EPSC amplitude (Figure 9), as well as NLGN1 phosphosignaling (Figure 6). Thus, by shielding a fraction of NLGN1 from binding to pre-synaptic NRXNs, MDGAs negatively regulates NLGN function in excitatory synaptic differentiation (Figure 10).". Experimental description: M&M: "Organotypic slice culture and single-cell electroporation. Organotypic hippocampal slice cultures were prepared from postnatal day 2 Sprague-Dawley rats" "DNA constructs Rat V5-MDGA1, V5-MDGA2, HA-MDGA1, HA-MDGA2, shMDGA1, shMORB (shCTRL), sh-RNA resistant HA-MDGA1 (rescue) constructs as described previously (Elegheert et al., 2017; Pettem et al., 2013) were kind gifts from A.M. Craig (University of British Columbia, Vancouver, OR). Mouse AP-tagged NLGN1, biotin ligase (BirAER), shMDGA2, and mApple-V5-MDGA2 rescue plasmids (Loh et al., 2016) were gifts from A. Ting (Stanford University, CA). AP-MDGA1 and AP-MDGA2 were generated by replacing the V5 tag of the V5-MDGA1 and V5-MDGA2 constructs, respectively, by the 15 amino acids AP tag (5'-GGCCTGAACGATATCTTCGAGGCCCAGAAGATCGAGTGGCACGAG-3') using the HD-In-Fusion kit (Takara). The linker 5'-GGAGGATCAGGAGGATCA-3' was added after the AP tag. AP-MDGA1 and AP-MDGA2 rescue constructs were generated by inserting the mutations responsible for the resistance to the respective shRNAs obtained from HA-MDGA1 and mApple-V5-MDGA2 rescue constructs, respectively, using the HD-In-Fusion kit. HA-MDGA2 rescue was created by replacing the AP tag from the AP-MGDA2 rescue construct by the HA tag using the HD-In-Fusion kit."

Annotated activities:
1. activity of Mdga2 [cell-based assay, confocal microscopy, knockout: PMID 35532105]
   part of: regulation of synapse maturation (occurs in glutamatergic synapse (part of hippocampal formation)) [PMID 35532105]

Gene products: Mdga2